AraR regulon
Thermotoga sp. RQ2, RegPrecise 3

Biological process: Arabinose utilization
Effector: Arabinose
Regulator family: GntR/Others
Regulator locus tag: TRQ2_0673
Regulog: AraR - Thermotogales
Regulator type: Transcription factor
Regulation mode: repressor
Size: 21 genes in 5 operons
Method: comparative genomics reconstruction; positions are relative to the first gene's start codon

Regulated operons:
Operon araE-araF-araG
  Sites: ATAAAAGTACGTACCTTTAT at -150 (score 6.5); CCATCGGTACGTACCGTTAT at -48 (score 4.7)
  araE (TRQ2_0671): Predicted arabinosides or arabinose ABC transport system, substrate-binding protein
  araF (TRQ2_0670): Predicted arabinosides or arabinose ABC transport system, permease protein 1
  araG (TRQ2_0669): Predicted arabinosides or arabinose ABC transport system, permease protein 2
Operon abf6-lamG1-abf6-conA1-conA2-lamG2
  Sites: AGATAGGTACGTACCAATTT at -221 (score 5.7); ATATATGTACGTACAAAATG at -38 (score 5.4)
  abf6 (TRQ2_0662): Predicted Aapha-N-arabinofuranosidase (EC 3.2.1.55)
  lamG1 (TRQ2_0663): Laminin G domain-containing protein
  abf6 (TRQ2_0664): Predicted Aapha-N-arabinofuranosidase (EC 3.2.1.55)
  conA1 (TRQ2_0665): Con A-like domain-containing protein
  conA2 (TRQ2_0666): Con A-like domain-containing protein
  lamG2 (TRQ2_0667): Laminin G domain-containing protein
Operon araA
  Sites: ATAACGGTACGTACCGATGG at -164 (score 4.7); ATAAAGGTACGTACTTTTAT at -62 (score 6.5)
  araA (TRQ2_0672): L-arabinose isomerase (EC 5.3.1.4)
Operon glsA
  Site: AATAATGTACGTACCTAAAT at -58 (score 5.9)
  glsA (TRQ2_0668): Putative glycosyl hydrolase of unknown function (DUF1680)
Operon araN-II-araP-II-araQ-II-abf3-xylX-abfA-araM-araD-araB-araW
  Sites: CATTTTGTACGTACATATAT at -233 (score 5.4); AAATTGGTACGTACCTATCT at -50 (score 5.7)
  araN-II (TRQ2_0661): Predicted arabinose ABC transporter, substrate binding protein
  araP-II (TRQ2_0660): Alpha-arabinosides ABC transport system, permease protein 1
  araQ-II (TRQ2_0659): Alpha-arabinosides ABC transport system, permease protein 2
  abf3 (TRQ2_0658): Alpha-N-arabinofuranosidase II (EC 3.2.1.55)
  xylX (TRQ2_0657): Secreted glycosyl hydrolase, similar to xylosidase
  abfA (TRQ2_0656): Alpha-N-arabinofuranosidase (EC 3.2.1.55)
  araM (TRQ2_0655): L-arabinose-specific 1-epimerase (mutarotase)
  araD (TRQ2_0654): L-ribulose-5-phosphate 4-epimerase (EC 5.1.3.4)
  araB (TRQ2_0653): Ribulokinase (EC 2.7.1.16)
  araW (TRQ2_0652): Predicted glycerol-1-phosphate dehydrogenase, arabinose operon
